Carotenoid-psi-end-group (cpd26679) in ModelSEED biochemistry

MetaCyc Carotenoid-psi-end-group

Consumed in:
- Carotenoid-psi-end-group <=> Carotenoid-epsilon-end-group (rxn22948, EC 5.5.1.18)
- Carotenoid-psi-end-group <=> Carotenoid-beta-end-group (rxn22949, EC 5.5.1.19)